VAT1 (Homo sapiens): relations recorded in Comparative Toxicogenomics Database
Pathway Commons computed the links between genes from records about chemicals. Many just mean that two genes share a chemical or a treatment in the cited papers.

VAT1 has its expression controlled by ESR1 [PMID 20884965]; INS [PMID 28628672]; NAT10 [PMID 35877022].
VAT1 is affected by 2,3,7,8-tetrachlorodibenzodioxine [PMID 18796159, 20106945, 21215274, 21632981]; 3-isobutyl-1-methyl-7H-xanthine [PMID 28628672]; 5-fluorouracil [PMID 16101138]; Arsenic [PMID 25304211]; Bisphenol B [PMID 34186270]; CGP 52608 [PMID 28238834]; FR900359 [PMID 37730182]; Resveratrol [PMID 23557933]; Selenium [PMID 19244175]; T-2 toxin [PMID 34581912]; Vitamin E [PMID 19244175]; acrolein [PMID 32699268]; acrylamide [PMID 28959563, 32763439]; aflatoxin B1 [PMID 27153756]; all-trans-retinoic acid [PMID 16054129, 33167477]; alpha-pinene [PMID 32699268]; atrazine [PMID 22378314]; benzo[a]pyrene [PMID 27901495]; benzo[b]fluoranthene [PMID 16269432]; bisphenol A [PMID 25181051, 27685785, 28628672, 29275510, 30903817]; bisphenol F [PMID 28628672, 34186270]; caffeine [PMID 35688186]; chloropicrin [PMID 26352163]; cobalt dichloride [PMID 19376846, 22339908]; copper(II) sulfate [PMID 19549813].
VAT1 is affected by coumarin [PMID 35688186]; coumestrol [PMID 19167446]; cyclosporin A [PMID 25562108]; dexamethasone [PMID 25047013, 28628672]; dibenz[a,h]anthracene [PMID 16269432]; disodium selenite [PMID 18175754]; genistein [PMID 20884965]; indometacin [PMID 28628672]; ivermectin [PMID 32959892]; methylparaben [PMID 31745603]; niclosamide [PMID 36318118]; ochratoxin A [PMID 26861962]; ozone [PMID 32699268]; paracetamol [PMID 29067470]; quercetin [PMID 21565894, 21632981]; silicon dioxide [PMID 25895662]; sunitinib [PMID 31533062]; temozolomide [PMID 31758290]; thimerosal [PMID 27188386]; troglitazone [PMID 19140230]; valproic acid [PMID 17292431, 19101580, 23179753, 25979313, 27188386]; volatile organic compound [PMID 32699268]; vorinostat [PMID 20543569].
VAT1 is in a complex with RORA.